PCSK6 (Homo sapiens): relations recorded in Comparative Toxicogenomics Database
Gene-to-gene relations here were derived automatically, often by joining two papers through a shared chemical. They need not mean that one gene acts on the other.

PCSK6 has its expression controlled by NOG [PMID 27188386].
PCSK6 is affected by 17beta-estradiol [PMID 17404688, 20660070]; 2,2',4,4'-Tetrabromodiphenyl ether [PMID 23146750]; 3,3',4,4',5-pentachlorobiphenyl [PMID 23146750]; 5-aza-2'-deoxycytidine [PMID 21095227]; Arsenic [PMID 25304211, 32525701]; Enterolactone [PMID 19167446]; Lactic Acid [PMID 30851411]; N(alpha)-methyl-L-tryptophan [PMID 31054353]; Resveratrol [PMID 19167446]; Rosiglitazone [PMID 25572481]; aflatoxin B1 [PMID 20106945]; benzo[a]pyrene [PMID 20064835, 21715664, 26238291, 27901495, 30157460, 32234424]; benzo[e]pyrene [PMID 30157460]; butanal [PMID 26079696]; calcitriol [PMID 21592394]; cisplatin [PMID 27392435]; copper(II) sulfate [PMID 19549813]; coumestrol [PMID 19167446]; cyclosporin A [PMID 20106945]; dorsomorphin [PMID 27188386]; doxorubicin [PMID 29803840]; mercury dichloride [PMID 27188386]; methapyrilene [PMID 30157460]; paracetamol [PMID 29067470]; perfluorononanoic acid [PMID 32588087].
PCSK6 is affected by phenobarbital [PMID 19159669]; progesterone [PMID 17404688, 18070364, 20660070]; propanal [PMID 26079696]; silicon dioxide [PMID 23806026, 25895662]; sodium arsenite [PMID 34032870]; sodium dodecyl sulfate [PMID 31734321]; testosterone [PMID 21592394]; triclosan [PMID 30510588]; troglitazone [PMID 25572481]; valproic acid [PMID 24383497, 26272509, 27188386, 29154799].